Ortholog: cyclic nucleotide gated channel 17
KEGG ortholog K27629
Symbol: CNGC17

[Pathways]
- Plant hormone signal transduction (map04075)
- Plant-pathogen interaction (map04626)

[Functional classification]
- KEGG Orthology (KO) > Brite Hierarchies > Protein families: signaling and cellular processes > Ion channels
- Ion channels > Voltage-gated cation channels > Cyclic nucleotide-gated channel (CNG)

[Genes in model organisms]
- Arabidopsis thaliana (thale cress): CNGC17
- Oryza sativa japonica (Japanese rice): 4330967, 4340354, 4347834, 9268834

[Cross-references]
- GO: 0005249 0005516
- TC: 1.A.1.5.36

[References]
- Ladwig F et al. Phytosulfokine Regulates Growth in Arabidopsis through a Response Module at the Plasma Membrane That Includes CYCLIC NUCLEOTIDE-GATED CHANNEL17, H+-ATPase, and  BAK1. Plant Cell 27:1718-29 (2015) doi:10.1105/tpc.15.00306
